Source: MetaCyc pathway diagram

Processes:
1. ser + acetyl-CoA => coenzyme A + O-acetyl-L-serine
   catalysed by: CysE (inhibited by gly, ser, ala, cys); SAT1; SAT; DcsE; SAT (inhibited by cys [cytoplasm])
2. O-acetyl-L-serine + hydrogen selenide => L-selenocysteine + H+ + acetate
   catalysed by: cysteine synthase / selenocysteine synthase
3. L-selenocysteine + O-phospho-L-homoserine => phosphate + L-selenocystathionine
   catalysed by: CGS1
4. L-selenocystathionine + H2O => seleno-L-homocysteine + ammonium + pyruvate
   catalysed by: L-cystathione β-lyase / β L-selenocystathionase
5. seleno-L-homocysteine + 5-methyltetrahydropteroyl tri-L-glutamate => SeMet + tetrahydropteroyl tri-L-glutamate

This is the pathway seleno-amino acid biosynthesis (plants)

Identifier: PWY-6936
